Pathway figure: Some transcripts encoding enzymes involved in the glycosylphosphatidylinositol (GPI)-anchor protein biosynthetic pathway are down-regulated in the CF specific medium (CFSM) culture condition (G condition)
Paper: Comparative transcriptome analysis unveils the adaptative mechanisms of Scedosporium apiospermum to the microenvironment encountered in the lungs of patients with cystic fibrosis. Patrick Vandeputte, et al. Comput Struct Biotechnol J. 2020;18:3468-3483. PMC7691682, F8
Automatic matches of the figure's words to Homo sapiens gene names (unchecked): PIGC, PIGH, DPM2, PIGL, PISD, PIGW, PIGM, PIGF, GPAA1, PIGK, PGAP1, GPI

Caption: Some transcripts encoding enzymes involved in the glycosylphosphatidylinositol (GPI)-anchor protein biosynthetic pathway are down-regulated in the CF specific medium (CFSM) culture condition (G condition). Only key metabolic intermediates are shown. Differentially regulated transcripts are indicated in pink as follows: name of the predicted protein (reference number of the transcript) and Log of fold-change of the transfrag versus condition A. When identified in the genome of S. apiospermum, reference numbers of transcripts homologs to the PIG series are indicated. (For interpretation of the references to colour in this figure legend, the reader is referred to the web version of this article.)
